Hyperosmotic stress response in S
Signalling in the Yeasts: An Informational Cascade  with Links to the Filamentous Fungi. Flora Banuett. Microbiol Mol Biol Rev. 1998 Jun;62(2):249-274. PMC98914, F2

Hyperosmotic stress response in S. cerevisiae and S. pombe. Response to hyperosmolarity is mediated by the HOG pathway in S. cerevisiae (left) and by the Sty pathway in S. pombe (right). Ptp2 is a phosphatase involved in down regulation of Hog1. Pyp2 is a phosphatase involved in down regulation of Sty1. Arrows indicate activation; lines with bars indicate inhibition. The dashed rectangle around Ypd1 indicates that the protein is present but not phosphorylated (see Fig. ). See the text for details.

Text mining of the figure suggests these Homo sapiens genes: ATF1, GPD1
